# HIPK2
Organism: Homo sapiens
Identifier: Q9H2X6
Protein name: Homeodomain-interacting protein kinase 2

Regulation collected from pathway and interaction resources:
TP53 (Cellular tumor antigen p53) acts on HIPK2 [BioGRID, HINT, HPRD, IntAct, Lit-BM-17, RLIMS-P, SPIKE; PMID 11925430, 22110707, 11740489, 15896780, 16212962, 17349959, 21057547, 25961923, 34133717, 11780126, 11875057, 25313037, 27901482, 16713569]
SIAH1 (E3 ubiquitin-protein ligase SIAH1) inhibits HIPK2 [ACSN, BioGRID, HINT, Lit-BM-17, SIGNOR, SPIKE; PMID 19607803, 19788416, 20682032, 21466614, 9403064, 23503458, 18536714, 19043406, 19250734, 33591310]
HIPK2 (Homeodomain-interacting protein kinase 2) activates HIPK2 [HINT, HPRD, PhosphoSite, SIGNOR, iPTMnet; PMID 16917507, 17349959, 22658722, 33591310, 14667819, 31519758, 24145406]
SUMO1 (Small ubiquitin-related modifier 1) inhibits HIPK2 [HINT, HPRD, LMPID, Lit-BM-17, SPIKE, Wang; PMID 14609633, 15896780, 15958389, 21145359, 10535925, 12565818, 21192925]
SIAH2 (E3 ubiquitin-protein ligase SIAH2) inhibits HIPK2 [ACSN, SPIKE; PMID 19607803, 19788416, 20682032, 21466614, 9403064]
ABL1 (Tyrosine-protein kinase ABL1) activates HIPK2 [PhosphoSite, REACH, SIGNOR, iPTMnet; PMID 25944899, 26546517]
ATM (Serine-protein kinase ATM) activates (majority of sources) or inhibits HIPK2 [SPIKE; PMID 17332358, 19788416]
CASP6 (Caspase-6) activates HIPK2 [SPIKE; PMID 16601678, 19788416]
MAP3K7 (Mitogen-activated protein kinase kinase kinase 7) activates HIPK2 [CancerCellMap, Cui2007, HINT, HPRD, PhosphoSite, SPIKE, Wang; PMID 15082531, 23565059]
PRKAA2 (5'-AMP-activated protein kinase catalytic subunit alpha-2) inhibits HIPK2 [PhosphoSite, REACH, SIGNOR; PMID 28060750, 23871434]
WSB1 (WD repeat and SOCS box-containing protein 1) inhibits HIPK2 [Lit-BM-17, SIGNOR, SPIKE; PMID 18093972, 19788416]
CUL1+RBX1+SKP1 complex inhibits HIPK2 [SIGNOR; PMID 18809579]
FBXO3 (F-box only protein 3) inhibits HIPK2 [SIGNOR; PMID 18809579]
HMGA1 (High mobility group protein HMG-I/HMG-Y) activates HIPK2 [HPRD, Wang; PMID 11593421]
NLK (Serine/threonine-protein kinase NLK) acts on HIPK2 [CancerCellMap, HPRD, Lit-BM-17, PhosphoPoint; PMID 15082531]
PRKAA1 (5'-AMP-activated protein kinase catalytic subunit alpha-1) activates HIPK2 [PhosphoSite, SIGNOR; PMID 23871434]
PRKAA1+PRKAA2+PRKAB1+PRKAB2+PRKAG1+PRKAG2+PRKAG3 complex inhibits HIPK2 [SIGNOR; PMID 23871434]
SRC (Proto-oncogene tyrosine-protein kinase Src) activates HIPK2 [Cui2007, PhosphoSite, SIGNOR, Wang, iPTMnet; PMID 24196445]
TP53 (Cellular tumor antigen p53) induces transcription of HIPK2 [ExTRI, RegNetwork, TRED, TRRUST, DoRothEA confidence A; PMID 11532197, 11740489, 11925430, 16343438, 17658469, 18336191, 18483253, 18809579, 19642869, 19828042, 21248071]
ESR1 (Estrogen receptor) regulates transcription of HIPK2 [HTRIdb, PAZAR, ReMap, DoRothEA confidence B; PMID 18414489]
FOXP3 (Forkhead box protein P3) regulates transcription of HIPK2 [HTRIdb; PMID 20554955]
PML (Protein PML) induces transcription of HIPK2 [TRRUST; PMID 18809579]
Transcription factors without a cited paper, each regulates transcription of HIPK2: TP73 [ReMap, RegNetwork, TRED, DoRothEA confidence B]
hsa-miR-1249-5p targets the mRNA of HIPK2 [miRTarBase; PMID 33732328]
hsa-miR-181a-5p targets the mRNA of HIPK2 [miRTarBase; PMID 21274007]
hsa-miR-19a targets the mRNA of HIPK2 [miRTarBase; PMID 32112551]
hsa-miR-27a targets the mRNA of HIPK2 [miRTarBase; PMID 20624637]
Small molecules without a cited paper, each acts on HIPK2: 216239, 25141092 [CancerDrugsDB]
Phosphorylation at Thr119 by PRKAA2 [PhosphoSite, REACH, SIGNOR; PMID 28060750, 23871434]; PRKAA1 [PhosphoSite, SIGNOR; PMID 23871434]; PRKAG2 [SIGNOR; PMID 23871434]; PRKAG1 [SIGNOR; PMID 23871434]; PRKAG3 [SIGNOR; PMID 23871434]; PRKAB1 [SIGNOR; PMID 23871434]; PRKAB2 [SIGNOR; PMID 23871434]
Phosphorylation at Ser121 by PRKAA1 [PhosphoSite, SIGNOR; PMID 23871434]; PRKAA2 [PhosphoSite, SIGNOR; PMID 23871434]; PRKAG2 [PhosphoSite, SIGNOR; PMID 23871434]; PRKAG1 [PhosphoSite, SIGNOR; PMID 23871434]; PRKAG3 [PhosphoSite, SIGNOR; PMID 23871434]; PRKAB1 [PhosphoSite, SIGNOR; PMID 23871434]; PRKAB2 [PhosphoSite, SIGNOR; PMID 23871434]
Phosphorylation at Tyr361 by HIPK2 [PhosphoSite, RLIMS-P; PMID 29277937]; SRC [PhosphoSite]; MAP3K7 [PhosphoSite]
Phosphorylation at Ser364 by HIPK2 [PhosphoSite]
Phosphorylation at Tyr367 by ABL1 [PhosphoSite, SIGNOR; PMID 25944899]
Phosphorylation at Ser668 by HIPK2 [PhosphoSite]
Phosphorylation at Ser827 by HIPK2 [PhosphoSite]
Phosphorylation at Thr838 by HIPK2 [PhosphoSite]
Phosphorylation at Ser848 by HIPK2 [PhosphoSite]
Phosphorylation at Thr880 by HIPK2 [PhosphoSite, SIGNOR; PMID 24145406]
Phosphorylation at Ser882 by HIPK2 [PhosphoSite, SIGNOR; PMID 24145406]
Phosphorylation at Ser924 by HIPK2 [PhosphoSite]
Phosphorylation at Ser934 by HIPK2 [PhosphoSite]
Phosphorylation at Thr1114 by PRKAA1 [PhosphoSite, SIGNOR; PMID 23871434]; PRKAA2 [PhosphoSite]
Phosphorylation at Thr1116 by PRKAA1 [SIGNOR; PMID 23871434]; PRKAA2 [SIGNOR; PMID 23871434]; PRKAG2 [SIGNOR; PMID 23871434]; PRKAG1 [SIGNOR; PMID 23871434]; PRKAG3 [SIGNOR; PMID 23871434]; PRKAB1 [SIGNOR; PMID 23871434]; PRKAB2 [SIGNOR; PMID 23871434]
Binding partners, no direction known: DCAF7 [HINT, IntAct, Lit-BM-17; PMID 20940704, 33961781, 27307198]; ITGB4 [Cui2007, Wang]; PIAS2 [Cui2007, Wang]

Intercellular roles and location: intracellular, receptor
SIGNOR pathways: Cell cycle: G2/M phase transition
NetPath pathways: Epidermal growth factor receptor (EGFR)
SignaLink pathways: TGF